Reaction catalysed:
- nocamycin E + S-adenosyl-L-methionine = nocamycin I + S-adenosyl-L-homocysteine
Rhea reactions: nocamycin E + S-adenosyl-L-methionine = nocamycin I + S-adenosyl-L-homocysteine (RHEA:56844)
Pathways recorded on its proteins:
- Antibiotic biosynthesis (1)

Swiss-Prot proteins (1 in 1 organisms):
- Saccharothrix syringae (Nocardiopsis syringae): ncmP (A0A1X9WEP1)

This is EC 2.1.1.351, nocamycin O-methyltransferase.
Class: Transferases (EC 2.-.-.-) > Transferring one-carbon groups (EC 2.1.-.-) > Methyltransferases (EC 2.1.1.-)
Comments:
- The enzyme, isolated from the bacterium Saccharothrix syringae, is involved in the biosynthesis of nocamycin I and nocamycin II.
